Complex: Tmsb4x-Lims1-Ilk complex
Species: Mus musculus
Database: CORUM
Description: The authors showed that the LIM domain protein PINCH and ILK, both of which are necessary for cell migration and survival, formed a complex with thymosin beta4 that resulted in phosphorylation of the survival kinase Akt. Treatment of adult mice with thymosin beta4 after coronary ligation resulted in increased phosphorylation of Akt in the heart, enhanced early myocyte survival and improved cardiac function.
Functions: cell migration; response to stimulus
Cell line: COS-1 cells, 10T1/2 cells, heart muscle
Purification: anti tag coimmunoprecipitation
Reference: PMID 15565145

Subunits (3):
- Tmsb4x (thymosin, beta 4, X chromosome): Thymosin beta-4
- Ilk (integrin linked kinase): Integrin-linked protein kinase
- Lims1 (LIM and senescent cell antigen-like domains 1): LIM and senescent cell antigen-like-containing domain protein 1
